Reaction: N-acetylneuraminate (MNXM1106046) + phosphate (MNXM9) = aldehydo-N-acetyl-D-mannosamine (MNXM1371306) + phosphoenolpyruvate (MNXM73) + H2O (WATER)
Mass and charge balanced.
Compounds:
- N-acetylneuraminate (MNXM1106046; chebi:35418), C11H18NO9, charge -1, SMILES CC(=O)N[C@H]1[C@H]([C@H](O)[C@H](O)CO)OC(O)(C(=O)[O-])C[C@@H]1O
- phosphate (MNXM9; chebi:43474), HO4P, charge -2, SMILES [H]OP(=O)([O-])[O-]
- aldehydo-N-acetyl-D-mannosamine (MNXM1371306; chebi:17122), C8H15NO6, charge 0, SMILES CC(=O)N[C@H](C=O)[C@@H](O)[C@H](O)[C@H](O)CO
- phosphoenolpyruvate (MNXM73; chebi:58702), C3H2O6P, charge -3, SMILES C=C(OP(=O)([O-])[O-])C(=O)[O-]
- H2O (WATER; mnx:WATER), H2O, charge 0, SMILES [H]O[H]

The same reaction in each source database:
- SABIO-RK: Phosphate + N-Acetylneuraminate = Phosphoenolpyruvate + H2O + N-Acetyl-D-mannosamine

Names: N-acetylneuraminate synthase
EC numbers: 2.5.1.56 (N-acetylneuraminate synthase)
Source identifiers: SABIO-RK 1890
MetaNetX MNXR152792
